# mitogen-activated protein kinase 15
KEGG ortholog K19603
Symbol: MAPK15
EC: 2.7.11.24

Pathways:
IL-17 signaling pathway (map04657)

Functional classification:
KEGG Orthology (KO) > Brite Hierarchies > Protein families: metabolism > Protein kinases
Enzymes > 2. Transferases > 2.7  Transferring phosphorus-containing groups > 2.7.11  Protein-serine/threonine kinases > 2.7.11.24  mitogen-activated protein kinase
Protein kinases > Serine/threonine kinases: CMGC group > MAPK family [OT]

Genes in model organisms:
Homo sapiens (human): MAPK15
Mus musculus (house mouse): Mapk15
Drosophila melanogaster (fruit fly): Erk7
Caenorhabditis elegans (nematode): mapk-15
Rattus norvegicus (rat): Mapk15
Danio rerio (zebrafish): mapk15

Cross-references:
GO: 0004707

References:
Abe MK et al. ERK8, a new member of the mitogen-activated protein kinase family. J Biol Chem 277:16733-43 (2002) PMID:11875070
